Organism: Homo sapiens
Source: PhosphoSitePlus regulatory sites

Modified sites with a known effect (3):
- S12 phosphorylation: KKIKRQLsMTLRGGR | process: exocytosis, inhibited | note: BRSK2 phosphorylation inhibited insulin secretion at 25 mM glucose. | PMID 22798068
- S119 phosphorylation: EDINKRLsLPADIRL | function: molecular association, regulation | process: cytoskeletal reorganization | protein binding: 14-3-3 beta (induced); 14-3-3 zeta (induced); 14-3-3 gamma (induced) | PMID 12154078
- S153 phosphorylation: SRRLRRVsLSEIGFG | function: molecular association, regulation; intracellular localization; enzymatic activity, inhibited | process: cytoskeletal reorganization | protein binding: CBCP1 (disrupted) | PMID 12154078; 22184064

Protein: CDK16 (cyclin dependent kinase 16)
Protein type: Cell cycle regulation; EC 2.7.11.22; KINASE; Kinase, protein; Motility/polarity/chemotaxis; Protein kinase, CMGC; Protein kinase, Ser/Thr (non-receptor)
UniProt: Q00536
